dachb (ZFIN:ZDB-GENE-020402-4)
GO-CAM causal activity model. Organism: Danio rerio.

Annotated activities:
- dachb acts causally upstream of or within inner ear development [mutant phenotype: PMID 17035528]
- dachb acts causally upstream of or within endocrine pancreas development [mutant phenotype: PMID 20869363]